Receptor: TAS2R9
Organism: Homo sapiens
Protein name: Taste receptor type 2 member 9

Ligands in cell-cell communication lists:
(-)-alpha-Narcotine: listed by MetaLinksDB; metabolite binding; score 900
(±)-alpha-Narcotine: listed by MetaLinksDB; metabolite binding; score 900
2-Ethylpyrazine: listed by MetaLinksDB; metabolite binding; score 900
Amygdalin: listed by MetaLinksDB; metabolite binding; score 910
Arbutin: listed by MetaLinksDB; metabolite binding; score 900
Coumarin: listed by MetaLinksDB; metabolite binding; score 900
Isohumulone A: listed by MetaLinksDB; metabolite binding; score 900
Quassin: listed by MetaLinksDB; metabolite binding; score 900